Transport systems of one family in the Transporter Classification Database (Auxiliary transport proteins).

The C-Jun-terminal kinase-interacting protein, Jip1, 1 of 711 aas and possibly one N-terminal TMS. The JNK-interacting protein (JIP) group of scaffold proteins selectively mediates JNK signaling by aggregating specific components of the MAPK cascade to form a functional JNK signaling module. Required for JNK activation in response to excitotoxic stress. Cytoplasmic MAPK8IP1 causes inhibition of JNK-regulated activity by retaining JNK in the cytoplasm and inhibiting JNK phosphorylation of c-Jun. May also participate in ApoER2-specific reelin signaling. Directly, or indirectly, regulates GLUT2 gene expression and beta-cell function. Appears to have a role in cell signaling in mature and developing nerve terminals. May function as a regulator of vesicle transport, through interactions with the JNK-signaling components and motor proteins. Functions as an anti-apoptotic protein and whose level seems to influence the beta-cell death or survival response.
Example: Jip1 of Homo sapiens
Protein: MAPK8IP1 (Q9UQF2) - C-Jun-amino-terminal kinase-interacting protein 1 - Homo sapiens (Human) - 1 TMS - Cytoplasm

Mitogen-activated protein kinase 8 interacting protein 1. Jip1 of 474 aas
Example: Jip1 of Mytilus edulis
Protein: CAG2212275.1 - JIP1 - Mytilus edulis

CED6/GULF of 304 aas. It is a PTB domain-containing engulfment adapter protein 1 that functions as an adapter and is required for efficient phagocytosis of apoptotic cells. It modulates cellular glycosphingolipid and cholesterol transport, and may play a role in the internalization and endosomal trafficking of various LRP1 ligands, such as PSAP (Smits et al. 1999; Liu and Hengartner 1999). CED-6/GULP and components of the clathrin-mediated endocytosis machinery act redundantly to correctly display CED-1 on the cell membrane in Caenorhabditis elegans (Harders et al. 2024).
Example: CED6/GULF of Homo sapiens
Protein: GULP1 (Q9UBP9) - PTB domain-containing engulfment adapter protein 1 - Homo sapiens (Human) - Cytoplasm

Together, these records describe The Cell Permeabiity Peptide (CPP) Family (TC 8.A.238).